L-lysyl(37)-[histone H3] + 3 S-adenosyl-L-methionine = N(6),N(6),N(6)-trimethyl-L-lysyl(37)-[histone H3] + 3 S-adenosyl-L-homocysteine + 3 H(+)
Rhea reaction RHEA:67108

Participants:
- L-lysyl(37)-[histone H3]: GENERIC:17189; reactive part L-lysine residue (CHEBI:29969, position 37)
- 3 x S-adenosyl-L-methionine [S-adenosyl-L-methionine zwitterion]: CHEBI:59789; formula C15H23N6O5S, charge 1; SMILES C[S+](CC[C@H]([NH3+])C(=O)[O-])C[C@H]1O[C@@H](n2cnc3c(N)ncnc32)[C@H](O)[C@@H]1O
- N(6),N(6),N(6)-trimethyl-L-lysyl(37)-[histone H3]: GENERIC:17192; reactive part N(6),N(6),N(6)-trimethyl-L-lysine residue (CHEBI:61961, position 37)
- 3 x S-adenosyl-L-homocysteine [S-adenosyl-L-homocysteine zwitterion]: CHEBI:57856; formula C14H20N6O5S, charge 0; SMILES Nc1ncnc2c1ncn2[C@@H]1O[C@H](CSCC[C@H]([NH3+])C(=O)[O-])[C@@H](O)[C@H]1O
- 3 x H(+) [hydron]: CHEBI:15378; formula H, charge 1; SMILES [H+]
Reaction SMILES (left to right): *N[C@@H](CCCC[NH3+])C(*)=O.C[S+](CC[C@H]([NH3+])C(=O)[O-])C[C@H]1O[C@@H](N2C=NC3=C2N=CN=C3N)[C@H](O)[C@@H]1O.C[S+](CC[C@H]([NH3+])C(=O)[O-])C[C@H]1O[C@@H](N2C=NC3=C2N=CN=C3N)[C@H](O)[C@@H]1O.C[S+](CC[C@H]([NH3+])C(=O)[O-])C[C@H]1O[C@@H](N2C=NC3=C2N=CN=C3N)[C@H](O)[C@@H]1O>>*N[C@@H](CCCC[N+](C)(C)C)C(*)=O.NC1=NC=NC2=C1N=CN2[C@@H]1O[C@H](CSCC[C@H]([NH3+])C(=O)[O-])[C@@H](O)[C@H]1O.NC1=NC=NC2=C1N=CN2[C@@H]1O[C@H](CSCC[C@H]([NH3+])C(=O)[O-])[C@@H](O)[C@H]1O.NC1=NC=NC2=C1N=CN2[C@@H]1O[C@H](CSCC[C@H]([NH3+])C(=O)[O-])[C@@H](O)[C@H]1O.[H+].[H+].[H+]
Status: approved, chemically balanced.
Gene Ontology function: GO:0016279 protein-lysine N-methyltransferase activity
Comment: Multi-step reaction: RHEA:67112 + RHEA:67116 + RHEA:67120
Specific form of: L-lysyl-[protein] + 3 S-adenosyl-L-methionine = N(6),N(6),N(6)-trimethyl-L-lysyl-[protein] + 3 S-adenosyl-L-homocysteine + 3 H(+) (RHEA:54192)

Literature: PMID:30773398
